RIF1 (RAP1 interacting factor homolog (yeast))
Signalling relations curated in SPIKE. Organism: Homo sapiens.

- Upstream: ATM activates (+) RIF1 by phosphorylation [Stokes 2007, PMID 18077418] [Silverman 2004, PMID 15342490]
- Upstream: ATR regulates (effect not stated) RIF1 by phosphorylation. Stokes et al (Comb Lab) [Silverman 2004, PMID 15342490] [Stokes 2007, PMID 18077418]
- Upstream: TP53BP1 activates (+) RIF1 [Silverman 2004, PMID 15342490]
- Interacts with: FAS (Y2H) [PMID 17145710]; NACA (Y2H) [PMID 17145710]; PCDHA4 (Y2H) [PMID 17145710]; KLK10 (Y2H) [PMID 17145710]; ETHE1 (Y2H) [PMID 17145710]; MNAT1 (Y2H) [PMID 17145710]; KLHL20 (Y2H) [PMID 17145710]; COX17 (Y2H) [PMID 17145710]; BRD7 (Y2H) [PMID 15383276]; WWC1 (Y2H) [PMID 17145710]; MAD2L1BP (Y2H) [PMID 17145710]; GC (Y2H) [PMID 17145710]; CKMT2 (Y2H) [PMID 17145710]; TMSB4X (Y2H) [PMID 17145710]; TGIF1 (Y2H) [PMID 17145710]; TK1 (Y2H) [PMID 17145710]; TSPAN6 (Y2H) [PMID 17145710]; CRIPTO (Y2H) [PMID 17145710]; PSPC1 (Y2H) [PMID 17145710]; POLR3F (Y2H) [PMID 17145710]; STX5 (Y2H) [PMID 17145710]; ARL3 (Y2H) [PMID 17145710]; HSPB3 (Y2H) [PMID 17145710]; ID2 (Y2H) [PMID 17145710]; SULT1E1 (Y2H) [PMID 17145710]
- Interacts with: SPG7 (Y2H) [PMID 17145710]; SNRPN (Y2H) [PMID 17145710]; MOB4 (Y2H) [PMID 17145710]; SMN1 (Y2H) [PMID 17145710]; AKR1C3 (Y2H) [PMID 17145710]; SMPD3 (Y2H) [PMID 17145710]; SAT1 (Y2H) [PMID 17145710]; SELENBP1 (Y2H) [PMID 17145710]; POLR2C (Y2H) [PMID 17145710]; ATP1B1 (Y2H) [PMID 17145710]; KAT7 (Y2H) [PMID 15383276]; CBX1 (Y2H) [PMID 17145710]; IMMT (Y2H) [PMID 15383276]; SETDB1 (Y2H) [PMID 15383276]; RNF10 (Y2H) [PMID 17145710]; HMGB1 (Y2H) [PMID 17145710]; MRPS12 (Y2H) [PMID 17145710]; ATF3 (Y2H) [PMID 17145710]; HSPE1 (Y2H) [PMID 17145710]; PAFAH1B3 (Y2H) [PMID 17145710]; PSG9 (Y2H) [PMID 17145710]; BOC (Y2H) [PMID 17145710]; PQBP1 (Y2H) [PMID 17145710]; CDKN2C (Y2H) [PMID 17145710]; RHOH (Y2H) [PMID 17145710]
- Interacts with: PFDN1 (Y2H) [PMID 17145710]; ITGB3BP (Y2H) [PMID 17145710]; HMOX2 (Y2H) [PMID 17145710]; HLA-DQA1 (Y2H) [PMID 17145710]; CETN3 (Y2H) [PMID 17145710]; GADD45G (Y2H) [PMID 15383276]; GRB2 (Y2H) [PMID 20936779]; PSMD11 (Y2H) [PMID 17145710]; RPA2 (Y2H) [PMID 17145710]; BRMS1 (Y2H) [PMID 17145710]; RPLP1 (Y2H) [PMID 17145710]; RPL37A (Y2H) [PMID 17145710]; CRADD (Y2H) [PMID 17145710]; MLLT3 (Y2H) [PMID 17145710]; RIT1 (Y2H) [PMID 17145710]; RFC5 (Y2H) [PMID 17145710]; RRM1 (Y2H) [PMID 17145710]; MPHOSPH6 (Y2H) [PMID 17145710]; S100A8 (Y2H) [PMID 17145710]; BMI1 (Y2H) [PMID 17145710]; FXR1 (Y2H) [PMID 17145710]; ANKRD24 (Y2H) [PMID 17145710]; PNP (Y2H) [PMID 17145710]; TRDMT1 (Y2H) [PMID 17145710]; PLEKHA4 (Y2H) [PMID 17145710]
- Interacts with: SERPINB9 (Y2H) [PMID 17145710]; CPE (Y2H) [PMID 17145710]; SNU13 (Y2H) [PMID 17145710]; PRMT1 (Y2H) [PMID 17145710]; PDCD5 (Y2H) [PMID 17145710]; RAB27A (Y2H) [PMID 17145710]; GSTM4 (Y2H) [PMID 17145710]; HSPB1 (Y2H) [PMID 17145710]; LAMTOR5 (Y2H) [PMID 17145710]; CDC42 (Y2H) [PMID 17145710]; KAT5 (Y2H) [PMID 15383276]; UBE2V2 (Y2H) [PMID 17145710]; MRPS6 (Y2H) [PMID 17145710]; WDR62 (Y2H) [PMID 17145710]; PAEP (Y2H) [PMID 17145710]; VIM (Y2H) [PMID 17145710]; ZNF24 (Y2H) [PMID 17145710]; PSMD2 (Y2H) [PMID 17145710]; PFN1 (Y2H) [PMID 17145710]; RBM5 (Y2H) [PMID 17145710]; DDIT4 (Y2H) [PMID 17145710]; LAMA4 (Y2H) [PMID 17145710]